The pathway of net citrate production in prostate secretory epithelial cells
Testosterone and Prolactin Regulation of Metabolic Genes and Citrate Metabolism of Prostate Epithelial Cells. L. C. Costello, et al. Horm Metab Res. ;34(8):417-424. PMC4465341, F1

The pathway of net citrate production in prostate secretory epithelial cells. The key regulatory enzymes are represented in the rectangles. PDH, pyruvate dehydrogenase; CS, citrate synthase; mAAT, mitochondrial aspartate aminotransferase; ACON, aconitase; GDH, glutamate dehydrogenase.
